Naphazoline
Mus musculus, Comparative Toxicogenomics Database, MeSH D009278

Effects on cell and tissue processes:
- Naphazoline inhibits the reaction [INS protein results in increased establishment of protein localization to plasma membrane], in 3T3-L1 Cells (PMID 30591588)
- Naphazoline inhibits the reaction [[INS protein results in increased establishment of protein localization to plasma membrane] which affects the localization of SLC2A4 protein], in 3T3-L1 Cells (PMID 30591588)
